Organism: Homo sapiens
Source: PhosphoSitePlus regulatory sites

Modified sites with a known effect (2):
- K47 ubiquitylation: TLLQQDVkKRRSYGN | function: protein degradation | process: cell differentiation, induced | PMID 30082770
- K48 ubiquitylation: LLQQDVKkRRSYGNS | function: protein degradation | process: cell differentiation, induced | PMID 30082770

Protein: SELENOK (selenoprotein K)
UniProt: Q9Y6D0
